Hedgehog signaling pathway in the primary cilia
Primary cilia and kidney injury: current research status and future perspectives. Shixuan Wang, et al. Am J Physiol Renal Physiol. 2013 Oct 15;305(8):F1085-F1098. PMC3798724, F3

Hedgehog signaling pathway in the primary cilia. In the absence of Hedgehog, Smo is suppressed by an unclear mechanism. After Hedgehog binding to Patched1, Smo is activated and subsequently facilitates the formation of active form of Gli, which enters the nucleus to regulate target genes. SuFu and Spop are all involved in Gli trafficking and stability.

Possible Homo sapiens genes, matched automatically to the figure's text: SMO, SUFU, SPOP
